Relations of Homo sapiens BCL7B in Comparative Toxicogenomics Database, through Pathway Commons
Gene-to-gene relations here were derived automatically, often by joining two papers through a shared chemical. They need not mean that one gene acts on the other.

BCL7B has its expression controlled by INS [PMID 28628672].
BCL7B is affected by 3-isobutyl-1-methyl-7H-xanthine [PMID 28628672]; Arsenic [PMID 25304211]; FR900359 [PMID 37730182]; N(alpha)-methyl-L-tryptophan [PMID 31054353]; Selenium [PMID 19244175]; antimycin A [PMID 33512557]; bisphenol A [PMID 28628672]; bisphenol F [PMID 28628672]; cadmium atom [PMID 35301059]; caffeine [PMID 35688186]; cannabidiol [PMID 27918106, 27932991]; coumarin [PMID 35688186]; dexamethasone [PMID 28628672]; glycidyl methacrylate [PMID 36641056]; indometacin [PMID 28628672]; ivermectin [PMID 32959892]; paracetamol [PMID 22230336, 33387578]; rotenone [PMID 33512557]; sunitinib [PMID 31533062]; tebufenpyrad [PMID 33512557]; urethane [PMID 28818685]; valproic acid [PMID 25979313].